Gallamine Triethiodide
organism not stated, Comparative Toxicogenomics Database, MeSH D005703

Interactions in context:
- Gallamine Triethiodide binds to and results in decreased activity of CHRM2 protein (PMID 8028781)
